Reaction: Protocatechuic alcohol + CO2 + NAD(+) + H2O = NADH + H(+) + 4-hydroxymethylsalicylic acid + O2
Mass and charge balanced.
Compounds:
- Protocatechuic alcohol (MNXM10202; chebi:218733), C7H8O3, charge 0, SMILES OCC1=CC(O)=C(O)C=C1
- CO2 (MNXM13; chebi:16526), CO2, charge 0, SMILES O=C=O
- NAD(+) (MNXM8; chebi:57540), C21H26N7O14P2, charge -1, SMILES NC(=O)C1=CC=C[N+]([C@@H]2O[C@H](COP(=O)([O-])OP(=O)([O-])OC[C@H]3O[C@@H](N4C=NC5=C4N=CN=C5N)[C@H](O)[C@@H]3O)[C@@H](O)[C@H]2O)=C1
- H2O (WATER; mnx:WATER), H2O, charge 0, SMILES [H]O[H]
- NADH (MNXM10; chebi:57945), C21H27N7O14P2, charge -2, SMILES NC(=O)C1=CN([C@@H]2O[C@H](COP(=O)([O-])OP(=O)([O-])OC[C@H]3O[C@@H](N4C=NC5=C4N=CN=C5N)[C@H](O)[C@@H]3O)[C@@H](O)[C@H]2O)C=CC1
- H(+) (MNXM1; mnx:PROTON), H, charge 1, SMILES [H+]
- 4-hydroxymethylsalicylic acid (MNXM6888; chebi:20415), C8H8O4, charge 0, SMILES O=C(O)C1=C(O)C=C(CO)C=C1
- O2 (MNXM735438; chebi:15379), O2, charge 0, SMILES O=O

The same reaction in each source database:
- KEGG: 4-Hydroxymethylsalicylate + Oxygen + NADH + H+ <=> 4-Hydroxymethylcatechol + NAD+ + H2O + CO2
- ModelSEED: NADH + O2 + 2 H+ + 4-Hydroxymethylsalicylate = H2O + NAD + CO2 + 4-Hydroxymethylcatechol

Names: salicylate,NADH:oxygen oxidoreductase (1-hydroxylating,decarboxylating); (1-hydroxylating,decarboxylating); R06936; salicylate,NADH:oxygen oxidoreductase; salicylate 1-monooxygenase
EC numbers: 1.14.13.1 (salicylate 1-monooxygenase)
Source identifiers: KEGG R06936, ModelSEED rxn04745
MetaNetX MNXR110661
